Pathway: tRNA modification
Organism: Actinobacillus succinogenes (strain ATCC 55618 / DSM 22257 / CCUG 43843 / 130Z)

Class: tRNA modification

Member: tRNA-cytidine(32) 2-sulfurtransferase, gene ttcA (Asuc_1406), UniProt A6VP68, EC 2.8.1.-
  cytidine(32) in tRNA + S-sulfanyl-L-cysteinyl-[cysteine desulfurase] + AH2 + ATP => 2-thiocytidine(32) in tRNA + L-cysteinyl-[cysteine desulfurase] + A + AMP + diphosphate + H(+) [RHEA:57048]
  Cofactors: Mg(2+), [4Fe-4S] cluster
  Location: Cytoplasm
  Function: Catalyzes the ATP-dependent 2-thiolation of cytidine in position 32 of tRNA, to form 2-thiocytidine (s(2)C32). The sulfur atoms are provided by the cysteine/cysteine desulfurase (IscS) system.
  Evidence for the pathway: by sequence model
